# ataxin-10
KEGG ortholog K19323
Symbol: ATXN10

Pathways:
  Spinocerebellar ataxia (map05017)

Diseases:
  Spinocerebellar ataxia (SCA) (H00063)

Genes in model organisms:
  Homo sapiens (human): ATXN10
  Mus musculus (house mouse): Atxn10
  Drosophila melanogaster (fruit fly): CG4975
  Saccharomyces cerevisiae (budding yeast): CTR86
  Arabidopsis thaliana (thale cress): MEE50
  Rattus norvegicus (rat): Atxn10
  Danio rerio (zebrafish): atxn10
  Oryza sativa japonica (Japanese rice): 136351266

References:
  Li J et al. Phosphorylation of Ataxin-10 by polo-like kinase 1 is required for cytokinesis. Cell Cycle 10:2946-58 (2011) PMID:21857149
  Marz P et al. Ataxin-10, the spinocerebellar ataxia type 10 neurodegenerative disorder protein, is essential for survival of cerebellar neurons. J Biol Chem 279:35542-50 (2004) PMID:15201271
